acetovanillone
Clarias batrachus, Comparative Toxicogenomics Database, MeSH C056165

Interactions in context:
- acetovanillone inhibits the reaction [Arsenic affects the localization of MAPK1 protein] (PMID 21798276)
- acetovanillone inhibits the reaction [Arsenic results in increased phosphorylation of MAPK1 protein] (PMID 21798276)
- acetovanillone inhibits the reaction [Arsenic affects the localization of MAPK3 protein] (PMID 21798276)
- acetovanillone inhibits the reaction [Arsenic results in increased phosphorylation of MAPK3 protein] (PMID 21798276)
- acetovanillone inhibits the reaction [Arsenic affects the localization of NCF1 protein] (PMID 19782097)
